guanosine nucleotides de novo biosynthesis
Source: HumanCyc, through Pathway Commons. Organism: Homo sapiens.
Genes (15): GMPS, GUK1, IMPDH1, IMPDH2, NME1, NME2, NME2P1, NME3, NME4, NME5, NME6, NME7, RRM1, RRM2, RRM2B
Small molecules (13): 4-carbamoyl-1-(5-O-phosphonato-beta-D-ribofuranosyl)-1H-imidazol-3-ium-5-olate; 5'-xanthylate(2-); ADP(3-); ATP(4-); GDP(3-); GTP(4-); IMP(2-); L-glutamate(1-); L-glutamine zwitterion; adenosine 5'-monophosphate(2-); dGDP(3-); dGTP(4-); guanosine 5'-monophosphate(2-)
The pairs below are inferred automatically from reactions and complexes. Any citations are for those, not for the pair itself.

Binary relations derived from the pathway's reactions:
- 4-carbamoyl-1-(5-O-phosphonato-beta-D-ribofuranosyl)-1H-imidazol-3-ium-5-olate affects IMPDH1 [PMID 2902093, 7763314].
- GMPS catalyses a step that precedes the step catalysed by GUK1 [PMID 197968, 211390, 8089153, 8663313, 17277075, 23816837].
- GUK1 catalyses a step that precedes the step catalysed by NME1, NME2 [PMID 197968, 211390, 8663313, 9924799, 17277075, 20216118]; NME2P1, NME3, NME5, NME6, NME7, RRM2B [PMID 8663313]; NME4 [PMID 8663313, 9098850]; RRM1, RRM2 [PMID 8663313, 14729598, 16376858].
- IMPDH1 catalyses a step that precedes the step catalysed by GMPS [PMID 942489, 2902093, 7706277, 7763314, 7903306, 8089153 and 2 more].
- IMPDH2 catalyses a step that precedes the step catalysed by GMPS [PMID 942489, 7706277, 7763314, 7903306, 8089153, 16464785 and 1 more].
- Each of NME1, NME2 catalyses a step that precedes the step catalysed by RRM1, RRM2 [PMID 9924799, 14729598, 16376858]; RRM2B [PMID 6997299, 7050910, 8483833, 9924799].
- Each of NME2P1, NME5, NME7 catalyses a step that precedes the step catalysed by RRM1, RRM2 [PMID 16376858]; RRM2B.
- Each of NME3, NME6 catalyses a step that precedes the step catalysed by RRM1, RRM2 [PMID 14729598, 16376858]; RRM2B.
- NME4 catalyses a step that precedes the step catalysed by RRM1, RRM2 [PMID 9098850, 16376858]; RRM2B [PMID 9098850].
- Each of RRM1, RRM2 catalyses a step that precedes the step catalysed by NME1, NME2 [PMID 9924799, 14729598, 16376858]; NME2P1, NME5, NME7 [PMID 16376858]; NME3, NME6 [PMID 14729598, 16376858]; NME4 [PMID 9098850, 9099850, 16376858].
- RRM2B catalyses a step that precedes the step catalysed by NME1, NME2 [PMID 6997299, 7050910, 8483833, 9924799]; NME2P1, NME3, NME5, NME6, NME7; NME4 [PMID 9098850, 9099850].
- Each of ATP(4-), GDP(3-) is consumed under control of NME1, NME2 [PMID 9924799, 15242782]; NME2P1, NME3, NME5, NME6, NME7; NME4 [PMID 9098850, 9099850].
- 5'-xanthylate(2-) is consumed under control of GMPS [PMID 7706277, 8089153].
- IMP(2-) is consumed under control of IMPDH1 [PMID 2902093, 7763314, 7903306, 16464785]; IMPDH2 [PMID 7763314, 7903306, 16464785].
- guanosine 5'-monophosphate(2-) is consumed under control of GUK1 [PMID 8663313].
- L-glutamine zwitterion is consumed under control of GMPS [PMID 7706277, 8089153, 23816837].
- dGDP(3-) is consumed under control of NME1, NME2 [PMID 1851158, 7050910, 9488696, 9924799, 11277919, 12972261 and 1 more]; NME2P1, NME3, NME5, NME6, NME7; NME4 [PMID 9098850, 9099850, 9488696, 10799505, 18635542].
- ATP(4-) is used to produce GTP(4-) [PMID 9099850, 15242782]; ADP(3-) [PMID 7401925, 10864948, 11594753, 17662945, 23212377, 24847004].
- 5'-xanthylate(2-) is used to produce L-glutamate(1-), adenosine 5'-monophosphate(2-) [PMID 7706277, 8089153]; guanosine 5'-monophosphate(2-) [PMID 6260205, 6698284, 7559506, 7706277, 8089153].
- IMP(2-) is used to produce 5'-xanthylate(2-) [PMID 7903306, 16464785].
- guanosine 5'-monophosphate(2-) is used to produce ADP(3-); GDP(3-) [PMID 17727616].
- GDP(3-) is used to produce GTP(4-) [PMID 9099850, 15242782]; ADP(3-).
- L-glutamine zwitterion is used to produce L-glutamate(1-) [PMID 762062, 1460020, 2564390, 3214421, 4348202, 4684686 and 16 more]; adenosine 5'-monophosphate(2-) [PMID 2564390, 7706277, 8078941, 8089153, 12547821, 23816837]; guanosine 5'-monophosphate(2-) [PMID 7706277, 8089153].
- dGDP(3-) is used to produce dGTP(4-) [PMID 1851158, 9488696, 10799505, 11277919, 12972261, 13211603 and 1 more].
- GMPS controls production of L-glutamate(1-), adenosine 5'-monophosphate(2-) [PMID 7706277, 8089153, 23816837]; guanosine 5'-monophosphate(2-) [PMID 7706277, 8089153].
- GUK1 controls production of ADP(3-), GDP(3-) [PMID 8663313].
- IMPDH1 controls production of 5'-xanthylate(2-) [PMID 2902093, 7763314, 7903306, 16464785].
- IMPDH2 controls production of 5'-xanthylate(2-) [PMID 7763314, 7903306, 16464785].
- Each of NME1, NME2 controls production of GTP(4-) [PMID 9924799, 15242782]; ADP(3-) [PMID 9924799]; dGTP(4-) [PMID 1851158, 9488696, 9924799, 11277919, 12972261, 13211603].
- Each of NME2P1, NME3, NME5, NME6, NME7 controls production of ADP(3-), GTP(4-), dGTP(4-).
- NME4 controls production of GTP(4-) [PMID 9098850, 9099850]; ADP(3-) [PMID 9098850]; dGTP(4-) [PMID 9098850, 9488696, 10799505, 18635542].
- Each of RRM1, RRM2 controls production of dGDP(3-) [PMID 14729598, 16376858].
- RRM2B controls production of dGDP(3-).
- ATP(4-) reacts with GDP(3-) [PMID 9099850, 15242782].
- 5'-xanthylate(2-) reacts with L-glutamine zwitterion [PMID 7706277, 8089153].
- Found in complexes with one another: RRM1, RRM2 [PMID 14681455, 18997010, 24600515].
- Found in complexes with one another: RRM1, RRM2B [PMID 14681455, 18997010, 24600515].
- Found in complexes with one another: NME1, NME2.